(3S,5S)-3,5-diaminocaproate (cpd22771) in ModelSEED biochemistry

formula C6H15N2O2, charge 1, mass 146.0; SMILES C[C@H]([NH3+])C[C@H]([NH3+])CC(=O)[O-]; InChIKey NGDLSXMSQYUVSJ-WHFBIAKZSA-O

Synonyms: (3S,5S)-3,5-diaminohexanoate; (3S,5S)-3,5-diazaniumylhexanoate; L-erythro-3,5-diaminocaproate; L-erythro-3,5-diaminohexanoate

MetaCyc CPD-1067; ChEBI 57436

Formed in:
- L-beta-Lysine <=> (3S,5S)-3,5-diaminocaproate (rxn19233, EC 5.4.3.3)
Consumed in:
- H2O + NAD + (3S,5S)-3,5-diaminocaproate <=> NADH + NH3 + H+ + (S)-5-Amino-3-oxohexanoate (rxn17239, EC 1.4.1.11)